Relations of Homo sapiens NR2E1 in Comparative Toxicogenomics Database, through Pathway Commons
Gene-to-gene relations here were derived automatically, often by joining two papers through a shared chemical. They need not mean that one gene acts on the other.

NR2E1 has its expression controlled by NOG [PMID 27188386].
NR2E1 is affected by Arsenic [PMID 25304211]; N(alpha)-methyl-L-tryptophan [PMID 31054353]; Tetrachlorobisphenol A [PMID 31326446]; acrylamide [PMID 32763439]; amphotericin B [PMID 28534445]; arsenite(3-) [PMID 23974009]; benzo[a]pyrene [PMID 27901495]; bisphenol A [PMID 31601247]; copper(II) sulfate [PMID 19549813]; dorsomorphin [PMID 27188386]; fulvestrant [PMID 31601247]; methylmercury chloride [PMID 28001369]; silicon dioxide [PMID 25895662]; sodium arsenite [PMID 29301061]; temozolomide [PMID 31758290]; trichostatin A [PMID 15901671, 24935251, 26272509, 27188386]; valproic acid [PMID 15901671, 19101580, 23179753, 24383497, 26272509, 27188386 and 1 more]; vorinostat [PMID 26272509, 27188386].